Pathway figure: 13C-tryptophan breath test detects increased catabolic turnover of tryptophan along the kynurenine pathway in patients with major depressive disorder
Paper: 13C-tryptophan breath test detects increased catabolic turnover of tryptophan along the kynurenine pathway in patients with major depressive disorder. Toshiya Teraishi, et al. Sci Rep. 2015;5:15994. PMC4630584, F1
Automatic matches of the figure's words to Homo sapiens gene names (unchecked): TDO2, IDO1

Caption: After utilization for protein synthesis, over 90% of dietary tryptophan is converted to KYN by one of two rate-limiting enzymes: by TDO in the liver under healthy conditions and by IDO in various human tissues (e.g., intestines, lungs, placenta, kidneys, spleen, blood, and brain) under inflammatory conditions. The 13CO2 derived from 13C-tryptophan is produced by the conversion of 3-OH-KYN into 3HAA via the KYN–NAD pathway (box with solid line) as the post-KYN metabolism. In addition, although 13CO2 is produced to a minor degree in the tryptophan–serotonin and anthranilic acid pathways, it is not produced by the KA (box with dotted line) or xanthurenic acid pathways. Bold arrows indicate quantitatively major pathways. Minor pathways and pathways without release of 13CO2 are omitted. Red circles indicate the 13C-labeled carbon. Abbreviations: IDO, indoleamine 2,3-dioxygenase; KA, kynurenic acid; KYN, kynurenine; NAD, nicotinamide adenine dinucleotide; TDO, tryptophan 2,3-dioxygenase; 3HAA, 3-hydroxyanthranilic acid; 3-OH-KYN, 3-hydroxy-l-kynurenine.
